Reaction: 11beta,21-dihydroxy-3,20-oxo-5beta-pregnan-18-al:(acceptor) delta4-oxidoreductase
KEGG reaction R03714

Equation
11beta,21-Dihydroxy-3,20-oxo-5beta-pregnan-18-al + Acceptor <=> Aldosterone + Reduced acceptor

Compounds
Acceptor (C00028)
Reduced acceptor (C00030)
Aldosterone (C01780, C21H28O5)
11beta,21-Dihydroxy-3,20-oxo-5beta-pregnan-18-al (C05473, C21H30O5)
